Type: synthetic organic

Targets:
- epidermal growth factor receptor [EGFR] (inhibitor, inhibition; pIC50 7.4; human)
- epidermal growth factor receptor [EGFR] (inhibitor, inhibition; pIC50 8.1; human)

Ligand: adonertinib